Roles of GRP78 in infectious diseases
GRP78 in human diseases: From molecular chaperone to therapeutic target. Yang Li, et al. Theranostics. 2026;16(13). PMC13294974, F6

The roles of GRP78 in infectious diseases. In viral infections, csGRP78 assists in viral entry as well as subsequent replication, assembly, and maturation. By activating the UPR and regulating viral components, it disrupts immune homeostasis, and meanwhile connects host signaling pathways to participate in disease initiation and progression. In bacterial infections, GRP78, on the one hand, mediates the retrograde transport of bacterial toxins into the nucleus; on the other hand, it regulates related signaling pathways, inducing Helicobacter pylori-associated mitochondrial damage and Salmonella-induced inflammation and immune disorders, respectively

Possible Homo sapiens genes, matched automatically to the figure's text: ACE2, TRIM25, MTOR, MAN1B1, SIAH2, SEL1L, GC
